Trimeresurus venoms
Rattus norvegicus, Comparative Toxicogenomics Database, MeSH C029748

Effects on cell and tissue processes:
- Heparin inhibits the reaction [Trimeresurus venoms results in increased cell population proliferation], in Mesangial Cells (PMID 3875292)
- Trimeresurus venoms results in increased cell population proliferation, in Mesangial Cells (PMID 3875292)
